UBE2D2 (ubiquitin-conjugating enzyme E2D 2)
Signalling relations curated in SPIKE. Organism: Homo sapiens.

Downstream: UBE2D2 inhibits (-) NFKBIA by ubiquitination [Gonen 1999, PMID 10329681]
Interacts with: RNF114 (Y2H) [PMID 19549727]; BFAR (Y2H) [PMID 19549727]; HPCAL1 (IP) [PMID 16713569]; TRIM39 (Y2H) [PMID 19549727]; AMFR (Y2H) [PMID 19690564]; TRIM35 (Y2H) [PMID 19549727]; TRIM31 (Y2H) [PMID 19549727]; XIAP (Y2H) [PMID 19549727]; SIAH1 (Y2H) [PMID 19549727]; RNF10 (Y2H) [PMID 19549727]; UBOX5 (Y2H) [PMID 19549727]; ZNRF4 (Y2H) [PMID 19690564]; TRIM2 (Y2H) [PMID 19549727]; LRSAM1 (Y2H) [PMID 19549727]; RNF103 (Y2H) [PMID 19690564]; UBE4A (Y2H) [PMID 19690564]; RFWD3 (Y2H) [PMID 19549727]; MUL1 (Y2H) [PMID 19690564]; MARCHF3 (Y2H) [PMID 19549727]; RNFT1 (Y2H) [PMID 19690564]; TRIM63 (Y2H) [PMID 19549727]; CEP57 (Y2H) [PMID 19549727]; CNOT4 (Y2H) [PMID 19690564]; ARIH2 (Y2H) [PMID 19549727]; RNF4 (Y2H) [PMID 19549727]
Interacts with: RNF14 (Y2H) [PMID 19549727]; NFX1 (Y2H) [PMID 19690564]; TRIM27 (Y2H) [PMID 19549727]; TRIM8 (Y2H) [PMID 19549727]; TRIM26 (Y2H) [PMID 19549727]; TOPORS (Y2H) [PMID 19690564]; MAP3K1 (Y2H) [PMID 19690564]; MID1 (Y2H) [PMID 19549727]; RNF167 (Y2H) [PMID 19690564]; RNF7 (Y2H) [PMID 19549727]; DTX3L (Y2H) [PMID 19549727]; UHRF2 (Y2H) [PMID 19690564]; RING1 (Y2H) [PMID 19549727]; RNF11 (Y2H) [PMID 15231748, 19549727]; TRAF6 (Y2H) [PMID 19549727]; ZNRF1 (Y2H) [PMID 19549727]; ZNF385A (Y2H) [PMID 19690564]; CSPG4 (Y2H) [PMID 14667819]; UBQLN1 (IP) [PMID 16713569]; RNF181 (Y2H) [PMID 19690564]; RSPRY1 (Y2H) [PMID 19549727]; TRIM17 (Y2H) [PMID 19549727]; CADPS2 (Y2H) [PMID 19690564]; RNF5 (Y2H) [PMID 14667819, 17145710]; BIRC8 (Y2H) [PMID 19549727]
Interacts with: NCKIPSD (Y2H) [PMID 19690564]; CHFR (Y2H) [PMID 19549727]; LTN1 (Y2H) [PMID 19690564]; DZIP3 (Y2H) [PMID 19549727]; MGRN1 (Y2H) [PMID 19549727]; PJA2 (Y2H) [PMID 19690564]; TRAF7 (Y2H) [PMID 19549727]; BAP1 (Y2H) [PMID 19549727]; ELF3 (Y2H) [PMID 19549727]; RNF8 (Y2H) [PMID 19690564]; TRIM25 (Y2H) [PMID 19549727]; TRIM5 (Y2H) [PMID 17145710]; DTX3 (Y2H) [PMID 19549727]; RLIM (Y2H) [PMID 19549727]; NARF (Y2H) [PMID 19549727]; OTUB1 (Y2H) [PMID 19549727]; MKRN3 (Y2H) [PMID 19549727]; RNF115 (Y2H) [PMID 19690564]